# protocadherin Fat 4
KEGG ortholog K16669
Symbol: FAT4

Pathways:
- Hippo signaling pathway - fly (map04391)
- Hippo signaling pathway - multiple species (map04392)
- Cadherin signaling (map04519)

Diseases:
- Van Maldergem syndrome (H01393)
- Hennekam lymphangiectasia-lymphedema syndrome (H02169)

Functional classification:
- KEGG Orthology (KO) > Brite Hierarchies > Protein families: signaling and cellular processes > Cell adhesion molecules
- Cell adhesion molecules > Cadherins > Cadherin related

Genes in model organisms:
- Homo sapiens (human): FAT4
- Mus musculus (house mouse): Fat4
- Drosophila melanogaster (fruit fly): ft
- Rattus norvegicus (rat): Fat4
- Danio rerio (zebrafish): fat4, 101883589

References:
- Hong JC et al. Identification of new human cadherin genes using a combination of protein motif search and gene finding methods. J Mol Biol 337:307-17 (2004) doi:10.1016/j.jmb.2004.01.026
- Saburi S et al. Loss of Fat4 disrupts PCP signaling and oriented cell division and leads to cystic kidney disease. Nat Genet 40:1010-5 (2008) doi:10.1038/ng.179
